Organism: Trichormus variabilis (strain ATCC 29413 / PCC 7937) (Anabaena variabilis)

Sub-pathway: CoA from (R)-pantothenate
Step 1 of 5: Type III pantothenate kinase, gene coaX (Ava_1801), UniProt Q3MC63, EC 2.7.1.33
  (R)-pantothenate + ATP = (R)-4'-phosphopantothenate + ADP + H(+) [RHEA:16373]
  Cofactors: NH4(+), K(+)
  Location: Cytoplasm
  Function: Catalyzes the phosphorylation of pantothenate (Pan), the first step in CoA biosynthesis.
  Evidence for the pathway: by sequence model
Step 5 of 5: Dephospho-CoA kinase, gene coaE (Ava_0282), UniProt Q3MGH8, EC 2.7.1.24
  3'-dephospho-CoA + ATP = ADP + CoA + H(+) [RHEA:18245]
  Location: Cytoplasm
  Evidence for the pathway: by sequence model

Pathway: coenzyme A biosynthesis (cofactor biosynthesis) in Trichormus variabilis (strain ATCC 29413 / PCC 7937) (Anabaena variabilis).
